Transport; Inner Membrane in Escherichia coli O157:H7 str. Sakai
Subsystem of iECs_1301, a genome-scale metabolic model of Escherichia coli O157:H7 str. Sakai. It holds 11 reactions.

reaction | equation | compartment | EC | gene rule | PMID
S-methylmethionine permease (periplasm) | H+ [periplasm] + S-Methyl-L-methionine [periplasm] => H+ [cytosol] + S-Methyl-L-methionine [cytosol] | several | - | - | -
Acetoacetate transport via proton symport  (periplasm) | Acetoacetate [periplasm] + H+ [periplasm] <=> Acetoacetate [cytosol] + H+ [cytosol] | several | - | - | -
Cytidine transport in via proton symport (periplasm) | Cytidine [periplasm] + H+ [periplasm] <=> Cytidine [cytosol] + H+ [cytosol] | several | - | - | -
Butyrate transport via proton symport, reversible (periplasm) | Butyrate (n-C4:0) [periplasm] + H+ [periplasm] <=> Butyrate (n-C4:0) [cytosol] + H+ [cytosol] | several | - | - | -
2-O-alpha-mannosyl-D-glycerate transport via PEP:Pyr PTS (periplasm) | 2(alpha-D-Mannosyl)-D-glycerate [periplasm] + Phosphoenolpyruvate [cytosol] => 2(alpha-D-Mannosyl-6-phosphate)-D-glycerate [cytosol] + Pyruvate [cytosol] | several | - | - | -
L-idonate transport via proton symport, reversible (periplasm) | H+ [periplasm] + L-Idonate [periplasm] <=> H+ [cytosol] + L-Idonate [cytosol] | several | 3.6.3 | - | -
5-Dehydro-D-gluconate transport via proton symport, reversible (periplasm) | 5-Dehydro-D-gluconate [periplasm] + H+ [periplasm] <=> 5-Dehydro-D-gluconate [cytosol] + H+ [cytosol] | several | - | - | -
L-xylulose transport in via proton symport (periplasm) | H+ [periplasm] + L-Xylulose [periplasm] => H+ [cytosol] + L-Xylulose [cytosol] | several | - | - | -
D-allose transport via ABC system (periplasm) | D-Allose [periplasm] + ATP [cytosol] + H2O [cytosol] => ADP [cytosol] + D-Allose [cytosol] + H+ [cytosol] + Phosphate [cytosol] | several | - | - | -
Xanthosine transport via proton symport (periplasm) | H+ [periplasm] + Xanthosine [periplasm] <=> H+ [cytosol] + Xanthosine [cytosol] | several | - | - | -
Uridine transport in via proton symport (periplasm) | H+ [periplasm] + Uridine [periplasm] <=> H+ [cytosol] + Uridine [cytosol] | several | - | - | -